USP4 (ubiquitin specific peptidase 4 (proto-oncogene))
Signalling relations curated in SPIKE. Organism: Homo sapiens.

Interacts with: TP53BP2 (IP) [PMID 16169070, 16713569]